# Nonketotic Hyperglycinemia
Organism: Homo sapiens
Source: DisGeNet, disease

Members (3):
- AMT, GCSH, GLDC